TCF4: innate immunity interactions
Curated in InnateDB. Organism: Homo sapiens.

AES interacts with TCF4 (physical association). two hybrid, PMID 25416956
AQP1 interacts with TCF4 (physical association). two hybrid, PMID 25416956
ATP6V1B2 interacts with TCF4 (physical association). two hybrid, PMID 25416956
BCL2L2 interacts with TCF4 (physical association). two hybrid, PMID 25416956
SMAD2 interacts with TCF4 (physical association). anti bait coimmunoprecipitation, epithelial cell, breast adenocarcinoma cell line, PMID 18595660
TCF4 interacts with CD36 (physical association). chromatin immunoprecipitation assay, macrophage, peripheral blood mononuclear cell, PMID 25721714
TCF4 interacts with CLEC4C (physical association; CLEC4C dna). chromatin immunoprecipitation assays, plasmacytoid dendritic cell, lymphoma cell line, PMID 18854153
TCF4 interacts with CTNNB1 (physical association). anti bait coimmunoprecipitation, PMID 17318191; anti bait coimmunoprecipitation, epithelial cell, breast adenocarcinoma cell line, PMID 18595660; affinity chromatography technology, PMID 15331612; affinity chromatography technology, PMID 18281465; anti bait coimmunoprecipitation, PMID 21103407; affinity chromatography technology, PMID 22155184; affinity chromatography technology, PMID 17072306; affinity chromatography technology, PMID 17050667; affinity chromatography technology, PMID 16230076; affinity chromatography technology, PMID 15525529; pull down, PMID 22699938; pull down, PMID 17875931; affinity chromatography technology, PMID 24798214; affinity chromatography technology, PMID 23449499
TCF4 interacts with IL2RA (transcriptional regulation; IL2RA dna). chromatin immunoprecipitation assays, T cell, T-lymphocyte cell line, PMID 16126178
TCF4 interacts with IRF7 (physical association; IRF7 dna). chromatin immunoprecipitation assays, plasmacytoid dendritic cell, lymphoma cell line, PMID 18854153
TCF4 interacts with IRF8 (physical association; IRF8 dna). chromatin immunoprecipitation assays, plasmacytoid dendritic cell, lymphoma cell line, PMID 18854153
TCF4 interacts with LILRA4 (physical association; LILRA4 dna). chromatin immunoprecipitation assays, plasmacytoid dendritic cell, lymphoma cell line, PMID 18854153
TCF4 interacts with MYC (physical association; MYC dna). chromatin immunoprecipitation assay, epithelial cell, colorectal cancer cell line, PMID 25659031
TCF4 interacts with PPARG (physical association). anti bait coimmunoprecipitation, macrophage, peripheral blood mononuclear cell, PMID 25721714
TCF4 interacts with PTCRA (physical association; PTCRA dna). electrophoretic mobility supershift assay, plasmacytoid dendritic cell, lymphoma cell line, PMID 18854153; chromatin immunoprecipitation assays, plasmacytoid dendritic cell, lymphoma cell line, PMID 18854153
TCF4 interacts with SPIB (physical association; SPIB dna). chromatin immunoprecipitation assays, plasmacytoid dendritic cell, lymphoma cell line, PMID 18854153
TCF4 interacts with VEGFA (transcriptional regulation; VEGFA dna). chromatin immunoprecipitation assay, pulmonary artery smooth muscle cell line, PMID 18952601
TCF4 physically interacts with CCND1 (physical interaction; CCND1 dna). chromatin immunoprecipitation assays, epithelial cell, colorectal cancer cell line, PMID 17146436
TCF4 physically interacts with Ctnnb1 (physical interaction). coimmunoprecipitation, PMID 12417018; pull down, PMID 12417018
TCF4 physically interacts with LGALS3 (physical interaction). coimmunoprecipitation, epithelial cell, colonic adenocarcinoma cell line, PMID 15374939